OptFlux repository model iAK692: Pentose phosphate pathway
Organism: an organism that the file does not name
12 reactions and 15 genes.

1. SP0027, EC 5.4.2.7
   D-ribose-1-phosphate <=> D-ribose-5-phosphate  (cytosol)
   Genes: SPLC1_S541610 or SPLC1_S590520

2. SP0032, EC 5.3.1.6
   D-ribose-5-phosphate <=> D-ribulose-5-phosphate  (cytosol)
   Genes: SPLC1_S081580

3. SP0031, EC 5.1.3.1
   D-ribulose-5-phosphate <=> D-xylulose-5-phosphate  (cytosol)
   Genes: SPLC1_S511270

4. SP0033, EC 2.2.1.1
   D-ribose-5-phosphate + D-xylulose-5-phosphate <=> D-sedoheptulose-7-phosphate + D-glyceraldehyde-3-phosphate  (cytosol)
   Genes: SPLC1_S430310 or SPLC1_S060670 or SPLC1_S101190

5. SP0034, EC 2.2.1.1
   fructose-6-phosphate + D-glyceraldehyde-3-phosphate <=> D-erythrose-4-phosphate + D-xylulose-5-phosphate  (cytosol)
   Genes: SPLC1_S430310 or SPLC1_S060670 or SPLC1_S101190

6. SP0036, EC 2.2.1.2
   D-glyceraldehyde-3-phosphate + D-sedoheptulose-7-phosphate <=> fructose-6-phosphate + D-erythrose-4-phosphate  (cytosol)
   Genes: SPLC1_S040080 or SPLC1_S060690

7. SP0028, EC 1.1.1.49
   alpha-D-glucose-6-phosphate + NADP+ <=> D-glucono-delta-lactone-6-phosphate + NADPH + H+  (cytosol)
   Genes: SPLC1_S171190 or SPLC1_S171200

8. SP0029, EC 3.1.1.31
   D-glucono-delta-lactone-6-phosphate + H2O => 6-phospho-D-gluconate + H+  (cytosol)
   Genes: SPLC1_S260440

9. SP0030, EC 1.1.1.44
   6-phospho-D-gluconate + NADP+ => D-ribulose-5-phosphate + CO2 + NADPH  (cytosol)
   Genes: SPLC1_S590360

10. SP0039, EC 4.2.1.12
   6-phospho-D-gluconate => 2-Dehydro-3-deoxy-D-gluconate 6-phosphate + H2O  (cytosol)
   Genes: unknown gene

11. SP0038, EC 4.1.2.14
   2-Dehydro-3-deoxy-D-gluconate 6-phosphate => D-glyceraldehyde-3-phosphate + pyruvate  (cytosol)
   Genes: SPLC1_S550960

12. SP0037, EC 4.1.2.4
   deoxyribose-5-phosphate => acetaldehyde + D-glyceraldehyde-3-phosphate  (cytosol)
   Genes: SPLC1_S200570

Genes: SPLC1_S541610, SPLC1_S590520, SPLC1_S171190, SPLC1_S171200, SPLC1_S260440, SPLC1_S590360, SPLC1_S511270, SPLC1_S081580, SPLC1_S430310, SPLC1_S060670, SPLC1_S101190, SPLC1_S040080, SPLC1_S060690, SPLC1_S200570, SPLC1_S550960